pyrrole-2-carboxylate monooxygenase
EC 1.14.13.130
Class: Oxidoreductases > Acting on paired donors, with incorporation or reduction of molecular oxygen > With NADH or NADPH as one donor, and incorporation of one atom of oxygen into the other donor
Systematic name: pyrrole-2-carboxylate,NADH:oxygen oxidoreductase (5-hydroxylating)
Also called: pyrrole-2-carboxylate oxygenase

Reaction:
pyrrole-2-carboxylate + NADH + H+ + O2 = 5-hydroxypyrrole-2-carboxylate + NAD+ + H2O

Reactions in KEGG:
Pyrrole-2-carboxylate + NADH + H+ + Oxygen <=> 5-Hydroxypyrrole-2-carboxylate + NAD+ + H2O (R09586)

Substrates:
pyrrole-2-carboxylate; NADH; H+; O2

Products:
5-hydroxypyrrole-2-carboxylate; NAD+; H2O

Comment:
A flavoprotein (FAD). The enzyme initiates the degradation of pyrrole-2-carboxylate.

History:
EC 1.14.13.130 created 2011

References:
Hormann K and Andreesen JR. Purification and characterization of a pyrrole-2-carboxylate oxygenase from Arthrobacter strain Py1. Biol Chem Hoppe Seyler 375:211-8 (1994) PMID:8011178
Becker D et al. Two-component flavin-dependent pyrrole-2-carboxylate monooxygenase from Rhodococcus sp. Eur J Biochem 249:739-47 (1997) PMID:9395321
